Protein: STK3 (serine/threonine kinase 3)
Species: Homo sapiens
Database: PhosphoSitePlus regulatory sites
Protein type: Autophagy; EC 2.7.11.1; KINASE; Kinase, protein; Protein kinase, STE; Protein kinase, Ser/Thr (non-receptor)
UniProt: Q13188

Modified sites with a known effect (12):
- S15 phosphorylation: KSKLKKLsEDSLTKQ | function: molecular association, regulation; ubiquitination; intracellular localization; enzymatic activity, inhibited; phosphorylation | process: cell cycle regulation; carcinogenesis, induced | protein binding: NEK2 (disrupted) | note: TRIM69 regulates centrosome dynamics and mitotic progression and centrosome amplification, regulates centrosome clustering, promotes triple-negative breast cancer; TRIM69A regulates MST2 ubiquitination and intracellular localization | PMID 21723128; 35780183; 37739411
- S18 phosphorylation: LKKLSEDsLTKQPEE | function: molecular association, regulation | process: cell cycle regulation | protein binding: NEK2 (disrupted) | PMID 21723128
- Y81 phosphorylation: MQQCDSPyVVKYYGS | domain Pkinase | function: molecular association, regulation; enzymatic activity, induced | protein binding: MST2 (induced); RAF1 (disrupted) | PMID 22590567
- T117 phosphorylation: IIRLRNKtLIEDEIA | domain Pkinase | function: molecular association, regulation; intracellular localization; enzymatic activity, inhibited; phosphorylation | process: carcinogenesis, induced; apoptosis, altered; signaling pathway regulation; cell growth, altered | protein binding: MST2 (disrupted); RASSF1 (disrupted); RAF1 (induced) | note: inhibits MST2 T180 autophosphorylation | PMID 20086174; 20231902
- T180 phosphorylation: DTMAKRNtVIGTPFW | domain Pkinase | function: molecular association, regulation; protein processing; phosphorylation; enzymatic activity, induced | process: cell cycle regulation; apoptosis, altered; carcinogenesis, inhibited; apoptosis, induced; cell growth, inhibited; cell motility, inhibited; signaling pathway regulation; transcription, inhibited | protein binding: LATS1 (induced) | PMID 20086174; 20231902; 22389451; 24362629; 32912229; 35429439; 36622276; 37319316
- K282 ubiquitylation: HPFIKNAkPVSILRD | function: protein degradation; ubiquitination | process: cell growth, induced; transcription, induced; signaling pathway regulation | note: ubiquitylation and degradation attenuates MST1/2 tumor-suppressor function,  Smurf1-induced transcriptional output of Hippo signaling | PMID 37890777
- S316 phosphorylation: LEEEEENsDEDELDS | function: molecular association, regulation; ubiquitination; intracellular localization; phosphorylation | process: cell cycle regulation; carcinogenesis, induced | protein binding: NEK2 (disrupted) | note: TRIM69 regulates centrosome dynamics and mitotic progression and centrosome amplification, regulates centrosome clustering, promotes triple-negative breast cancer; TRIM69A regulates MST2 ubiquitination and intracellular localization | PMID 21723128; 37739411
- T336 phosphorylation: TSVESVGtMRATSTM | function: ubiquitination; intracellular localization; phosphorylation | process: cell cycle regulation; carcinogenesis, induced | note: TRIM69 regulates centrosome dynamics and mitotic progression and centrosome amplification, regulates centrosome clustering, promotes triple-negative breast cancer; TRIM69A regulates MST2 ubiquitination and intracellular localization | PMID 37739411
- T384 phosphorylation: GTMKRNAtSPQVQRP | function: molecular association, regulation; ubiquitination; intracellular localization; enzymatic activity, inhibited; phosphorylation | process: cell cycle regulation; carcinogenesis, induced; apoptosis, altered; signaling pathway regulation | protein binding: MST2 (disrupted); RASSF1 (disrupted); RAF1 (induced) | note: TRIM69 regulates centrosome dynamics and mitotic progression and centrosome amplification, regulates centrosome clustering, promotes triple-negative breast cancer; TRIM69A regulates MST2 ubiquitination and intracellular localization | PMID 20086174; 37739411
- S385 phosphorylation: TMKRNATsPQVQRPS | function: ubiquitination; intracellular localization; phosphorylation | process: cell cycle regulation; carcinogenesis, induced; cell growth, induced | note: TRIM69 regulates centrosome dynamics and mitotic progression and centrosome amplification, regulates centrosome clustering, promotes triple-negative breast cancer; TRIM69A regulates MST2 ubiquitination and intracellular localization | PMID 27566175; 37739411
- R461 methylation: ALDPMMErEIEELRQ | function: molecular association, regulation; enzymatic activity, inhibited; phosphorylation | process: carcinogenesis, induced; transcription, induced; signaling pathway regulation | protein binding: SAV1 (disrupted); LATS1 (disrupted); MST1 (disrupted); MST2 (disrupted) | note: Methylation inhibits autophosphorylation blocking homodimerization inhibiting the Hippo signaling pathway | PMID 37905571
- R467 methylation: EREIEELrQRYTAKR | function: molecular association, regulation; enzymatic activity, inhibited; phosphorylation | process: carcinogenesis, induced; transcription, induced; signaling pathway regulation | protein binding: SAV1 (disrupted); LATS1 (disrupted); MST1 (disrupted); MST2 (disrupted) | note: Methylation inhibits autophosphorylation blocking homodimerization inhibiting the Hippo signaling pathway | PMID 37905571
